NIR-induced mitochondrial antioxidant protection
Optimizing Brain Biology Through Near-Infrared-Induced Mitochondrial Melatonin Synthesis: A Hypothesis Paper. Alexander Muacevic, et al. Cureus. 2026 Mar 16;18(3). PMC13082436, F1

NIR photons (620-1100 nm) are absorbed by CCO at the inner mitochondrial membrane, photodissociating NO from the CuB/heme a3 binuclear center. Released NO activates sGC, increasing cGMP, which inhibits PDE and elevates mitochondrial cAMP. Elevated cAMP activates AANAT, converting serotonin to melatonin via N-acetylserotonin and ASMT. Locally synthesized melatonin initiates three parallel protective pathways: (1) upregulation of GSH synthesis through γ-GCL and activation of GPX4 for membrane protection; (2) activation of SIRT3, which deacetylates SOD2 for superoxide neutralization; and (3) SIRT3-mediated FOXO3a activation for the transcriptional amplification of antioxidant and autophagy genes. The automitocrine loop (dashed arrow) indicates melatonin action on mitochondrial MT1 receptors. Solid arrows indicate established pathways; dashed arrows indicate hypothesized connections.NIR: near-infrared; CCO: cytochrome c oxidase; NO: nitric oxide; sGC: soluble guanylyl cyclase; PDE: phosphodiesterase; AANAT: arylalkylamine N-acetyltransferase; ASMT: acetylserotonin methyltransferase; GSH: glutathione; γ-GCL: γ-glutamylcysteine ligase; GPX4: glutathione peroxidase 4; SIRT3: sirtuin 3; SOD2: superoxide dismutase 2; FOXO3a: forkhead box O3a; ETC: electron transport chain; ROS: reactive oxygen species; O₂•⁻: superoxide; H₂O₂: hydrogen peroxide; cAMP: cyclic adenosine monophosphate; cGMP: cyclic guanosine monophosphateImage created by the Mercola graphic design team, located in Manila, Philippines, using Adobe Illustrator and Adobe Photoshop (San Jose, California, United States)

Possible Homo sapiens genes, matched automatically to the figure's text: C2, AANAT, ASMT, SIRT3, SOD2, GPX4
